Curare
Periplaneta americana, Comparative Toxicogenomics Database, MeSH D003472

Effects on cell and tissue processes:
- Curare inhibits the reaction [Nicotine results in increased acetylcholine receptor signaling pathway], in Neuroendocrine Cells (PMID 28811174)
